Organism: Mus musculus
Source: PhosphoSitePlus regulatory sites

Modified sites with a known effect (2):
- S315 phosphorylation: SGRSSAAsSPAASRS | function: protein degradation | process: cell differentiation, induced | PMID 34431536
- S316 phosphorylation: GRSSAASsPAASRSP | function: protein degradation | process: cell differentiation, induced | PMID 34431536

Protein: Sox4 (SRY (sex determining region Y)-box 4)
Protein type: DNA-binding; Transcription factor
UniProt: Q06831
